Disease: Primary congenital glaucoma
KEGG disease H01203
Also called: Glaucoma 3
Category: Congenital malformation

Primary congenital glaucoma (PCG) is a severe form of glaucoma that presents early in life. PCG results from developmental abnormalities that affect the aqueous humor outflow pathway. PCG clinical features include elevated intraocular pressure (IOP), corneal edema, enlargement of the globe (buphthalmos), corneal enlargement, rupture of Descemet's membrane, and optic nerve damage. Two genes have been reported to cause PCG, CYP1B1 and LTBP2. Both genes cause a recessive form of this disease.

## Genes
* (GLC3A) CYP1B1 (cytochrome P450 family 1 subfamily B member 1)
* (GLC3D) LTBP2 (latent transforming growth factor beta binding protein 2)
* (GLC3E) TEK (TEK receptor tyrosine kinase)

## Pathways
* Steroid hormone biosynthesis (hsa00140)
* Tryptophan metabolism (hsa00380)
* Metabolism of xenobiotics by cytochrome P450 (hsa00980)

## Parent group
* Glaucoma

## Classification
* Human diseases in ICD-11 classification > 09 Diseases of the visual system > Glaucoma or glaucoma suspect > 9C61  Glaucoma

## Cross-references
* ICD-11: 9C61.40
* MeSH: C565547 C536824 C567765
* OMIM: 231300 613086 617272

## References
* Sharaawy T and Bhartiya S. Surgical management of glaucoma: evolving paradigms. Indian J Ophthalmol 59 Suppl:S123-30 (2011) doi:10.4103/0301-4738.73692
* Abu-Amero KK et al. Screening of CYP1B1 and LTBP2 genes in Saudi families with primary congenital glaucoma: genotype-phenotype correlation. Mol Vis 17:2911-9 (2011) PMID:22128238 [CYP1B1 LTBP2]
* Souma T et al. Angiopoietin receptor TEK mutations underlie primary congenital glaucoma with variable expressivity. J Clin Invest 126:2575-87 (2016) PMID:27270174 [TEK]
